alpha-D-Ribose 5-phosphate (cpd19028) in ModelSEED biochemistry

formula C5H9O8P, charge -2, mass 230.0; SMILES O=P([O-])([O-])OC[C@H]1O[C@H](O)[C@H](O)[C@@H]1O; InChIKey KTVPXOYAKDPRHY-AIHAYLRMSA-L

Synonyms: alpha-D-ribofuranose 5-phosphate

KEGG C03736; MetaCyc CPD-15318; BiGG r5p

Formed in:
- H2O + AMP => Adenine + alpha-D-Ribose 5-phosphate (rxn15018, EC 3.2.2.4)
- H2O + CMP <=> Cytosine + alpha-D-Ribose 5-phosphate (rxn15049, EC 3.2.2.10)
- Ribose 1-phosphate <=> alpha-D-Ribose 5-phosphate (rxn15115, EC 5.4.2.2, 5.4.2.7)
- H2O + IMP <=> HYXN + alpha-D-Ribose 5-phosphate (rxn15147, EC 3.2.2.12)
- H2O + Nicotinamide ribonucleotide => H+ + Nicotinamide + alpha-D-Ribose 5-phosphate (rxn15164, EC 3.2.2.14)
- Glyceraldehyde3-phosphate + Sedoheptulose7-phosphate <=> D-Xylulose5-phosphate + alpha-D-Ribose 5-phosphate (rxn15228, EC 2.2.1.1)
- H2O + Pyrimidine 5'-nucleotide => H+ + Pyrimidine + alpha-D-Ribose 5-phosphate (rxn15312, EC 3.2.2.10)
- TPP + Sedoheptulose7-phosphate <=> 2-(1,2-Dihydroxyethyl)-TPP + alpha-D-Ribose 5-phosphate (rxn15640, EC 2.2.1.1)
- ATP + D-Ribose <=> ADP + H+ + alpha-D-Ribose 5-phosphate (rxn30058, EC 2.7.1.15)
- H2O + CMP => Cytidine + alpha-D-Ribose 5-phosphate (rxn30205)
- alpha-D-Ribose 5-phosphate [inside] <=> alpha-D-Ribose 5-phosphate [outside] (rxn34266)
Consumed in:
- ATP + alpha-D-Ribose 5-phosphate <=> AMP + H+ + PRPP (rxn15108, EC 2.7.6.1)
- ATP + alpha-D-Ribose 5-phosphate <=> ADP + H+ + Ribose 1,5-bisphosphate (rxn15109, EC 2.7.1.18)
- ADP + H+ + alpha-D-Ribose 5-phosphate <=> Phosphate + ADPribose (rxn15111, EC 2.7.7.35)
- ATP + NH3 + alpha-D-Ribose 5-phosphate <=> ADP + Phosphate + H+ + 5-Phosphoribosylamine (rxn15112, EC 6.3.4.7)
- Uracil + alpha-D-Ribose 5-phosphate <=> H2O + Pseudouridine 5'-phosphate (rxn15113, EC 4.2.1.70)
- alpha-D-Ribose 5-phosphate <=> D-Ribulose5-phosphate (rxn15114, EC 5.3.1.6)
- (R)-Acetoin + alpha-D-Ribose 5-phosphate <=> Acetaldehyde + 1-Deoxy-D-altro-heptulose 7-phosphate (rxn15320, EC 2.2.1.4)
- Aminofructose 6-phosphate + alpha-D-Ribose 5-phosphate => Sedoheptulose7-phosphate + Iminoerythrose 4-phosphate (rxn15630, EC 2.2.1.1)
- D-Xylulose5-phosphate + alpha-D-Ribose 5-phosphate => Sedoheptulose7-phosphate + sn-glycero-3-Phospho-1-inositol (rxn30200)
- alpha-D-Ribose 5-phosphate => Formate + H+ + 3-4-dihydroxy-2-butanone4-phosphate (rxn35475)
- H2O + alpha-D-Ribose 5-phosphate <=> Phosphate + D-Ribose (rxn39058)
- alpha-D-Ribose 5-phosphate <=> 5-O-phosphono-beta-D-ribofuranose (rxn41170)
- alpha-D-Ribose 5-phosphate <=> ribose-5-phosphate (rxn48508)